Pathway figure: Biosynthesis of carotenoids and Folates in plants
Paper: Genomics-Integrated Breeding for Carotenoids and Folates in Staple Cereal Grains to Reduce Malnutrition. Kaliyaperumal Ashokkumar, et al. Front Genet. 2020;11:414. PMC7274173, FIGURE 3
Candidate Homo sapiens genes, from OCR of the figure and alias matching: CNOT11, AZIN2

Caption: Biosynthesis of carotenoids and Folates in plants. (A) Carotenoids biosynthesis and subsequent influential of phytohormones and provitamins. Footnotes: The first committed step in carotenoid biosynthesis is the condensation of two molecules of Geranylgeranyl diphosphate (GGPP) by phytoene synthase (PSY) to form phytoene (C40). The colorless phytoene is subsequently desaturated to give zeta-carotene and lycopene. Desaturation of phytoene occurs by two enzymes, phytoene desaturase (PDS) and zeta-carotene desaturase (ZDS), which are required to form lycopene. A major branch point occurs after lycopene synthesis when cyclization mediated by the enzymes lycopene-b-cyclase (LCYB) and lycopene-3-cyclase (LCYE) gives rise to α-carotene and β-carotene. α-carotene is acted upon by a β-ring hydroxylase to form zeinoxanthin, which is then hydroxylated by a ε-ring hydroxylase to produce lutein. β-carotene can be hydroxylated β-carotene hydroxylase (CRTRB) in a two-step reaction to zeaxanthin, with β-cryptoxanthin as an intermediate product. Zeaxanthin can be epoxidized to violaxanthin, and a set of light- and dark-controlled reactions, known as the xanthophyll cycle, rapidly optimize the concentration of violaxanthin and zeaxanthin in the cell through the action of zeaxanthin epoxidase (ZEP) and violaxanthin de-epoxidase (VDE), respectively, via antheraxanthin. Violaxanthin undergoes synthesis by the enzyme neoxanthin synthase to form neoxanthin and as precursor of the plant hormone abscisic acid. (B) Biosynthetic pathway of folates (Adapted by ). Footnotes: The pteridine pathway leading to hydroxymethyldihydropterin (HMDHP) is shown in blue, the pathway leading to p-aminobenzoate is shown in green, and steps localized in the mitochondria are in black. Open circles indicate possible transporters. Red arrows indicate the two enzymes GTP-cyclohydrolase I (GCHI) and aminodeoxychorismate synthase (ADCS). DHN, dihydroneopterin; -P, monophosphate; -PP, pyrophosphate; -PPP, triphosphate; DHM, dihydromonapterin.
